Automatic matches of the figure's words to Homo sapiens gene names (unchecked): NOTCH1, FURIN, SPEN, HES5, HES1, HEY1, CDK8

Paper: PMC4576950
Pathway figure: Processing of the Notch signaling pathway and the nuclear cycle
